Caption: The signaling pathway of CaP-induced scratching, elevation of IL-6, activation of p-BTK and p-ERK, and a possible positive feedback loop between IL-6 and p-BTK is proposed.
Paper: IL-6/p-BTK/p-ERK signaling mediates calcium phosphate–induced pruritus. Sunita Keshari, et al. FASEB J. 2019 Nov;33(11):12036-12046. PMC6902723, Figure 7
Pathway figure: Signaling pathway of CaP-induced scratching, elevation of IL-6, activation of p-BTK and p-ERK, and a possible positive feedback loop between IL-6 and p-BTK is proposed
